EC 2.4.1.245: alpha,alpha-trehalose synthase (BRENDA)
Synonyms: PH1035, TaTS, TmTreT, trehalose glycosyltransferring synthase, Trehalose synthase, TreT
MetaCyc pathways: trehalose biosynthesis VI; trehalose biosynthesis VII
BRENDA pathways: metabolism of disaccharids
KEGG pathways: Starch and sucrose metabolism

Protein in Pyrococcus horikoshii: treT (O58762) [Ryu 2005, Ryu 2013, Kim 2007]; treT (O58762) (gene treT) [Woo 2010]; studied in [Ryu 2011]
Reaction and mechanism in Pyrococcus horikoshii: NDP-alpha-D-glucose + D-glucose = alpha,alpha-trehalose + NDP (reaction mechanism, overview. The acceptor binding site of TreT shows a wide and commodious groove and lacks the long flexible loop that plays a gating role in ligand binding in trehalose phosphate synthase, TPS, EC 2.4.1.15. A wide space at the fissure between two domains and the relative shift of the N-domain in one of the crystal forms suggest that an interactive conformational change between two domains would occur, allowing a more compact architecture for catalysis) [Woo 2010]
Natural substrates and products in Pyrococcus horikoshii: ADP-alpha-D-glucose + D-glucose <=> ADP + alpha,alpha-trehalose [Woo 2010]
Substrates and products in Pyrococcus horikoshii: ADP-alpha-D-glucose + D-glucose -> ADP + alpha,alpha-1,1-trehalose [Ryu 2005]; GDP-glucose + D-glucose -> alpha,alpha-1,1-trehalose + GDP [Ryu 2005]; UDP-glucose is as efficient as ADP-glucose and GDP-glucose [Ryu 2005]; UDP-glucose + D-glucose -> alpha,alpha-1,1-trehalose + UDP [Ryu 2005]; GDP-glucose + D-glucose <=> alpha,alpha-trehalose + GDP [Woo 2010]; molecular basis of the synthetic mechanism of trehalose, or the nucleotide sugar in the reverse reaction of TreT. TreT can utilize ADP-glucose and GDP-glucose as well as UDP-glucose to synthesize trehalose, the nucleotide sugar molecule is recognized by the nucleotide-sensing Gly-Gly-Leu motif that is located at the domain interface in many GT-B family members, and TreT contains this motif at residues 52-55, the acceptor molecule binds predominantly to the N-terminal domain [Woo 2010]; UDP-glucose + D-glucose <=> alpha,alpha-trehalose + UDP [Woo 2010]; ADP-alpha-D-glucose + D-glucose <=> alpha,alpha-trehalose + ADP (GDP-alpha-D-glucose is the most favored in terms of reaction specificity, kcat/Km. UDP-alpha-D-glucose and ADP-alpha-D-glucose are employed with less preferences. The enzyme reversely cleaves alpha,alpha-trehalose to transfer the glucosyl moiety to various NDPs, efficiently producing NDP-alpha-D-glucose. Although ADP-alpha-D-glucose is the least favorable donor, the counterpart, ADP, is the most favorable acceptor for the reverse synthesis of NDP-alpha-D-glucose in kcat/Km. GDP and UDP are less preferred, compared to ADP) [Ryu 2011]; alpha,alpha-trehalose + ADP <=> ADP-alpha-D-glucose + D-glucose (the enzyme reversely cleaves alpha,alpha-trehalose to transfer the glucosyl moiety to various NDPs, efficiently producing NDP-alpha-D-glucose. Although ADP-alpha-D-glucose is the least favorable donor, the counterpart, ADP, is the most favorable acceptor for the reverse synthesis of NDP-alpha-D-glucose in kcat/Km. GDP and UDP are less preferred, compared to ADP) [Ryu 2011]; alpha,alpha-trehalose + GDP <=> GDP-alpha-D-glucose + D-glucose (the enzyme reversely cleaves alpha,alpha-trehalose to transfer the glucosyl moiety to various NDPs, efficiently producing NDP-alpha-D-glucose. Although ADP-alpha-D-glucose is the least favorable donor, the counterpart, ADP, is the most favorable acceptor for the reverse synthesis of NDP-alpha-D-glucose in kcat/Km. GDP and UDP are less preferred, compared to ADP) [Ryu 2011]; alpha,alpha-trehalose + UDP <=> UDP-alpha-D-glucose + D-glucose (the enzyme reversely cleaves alpha,alpha-trehalose to transfer the glucosyl moiety to various NDPs, efficiently producing NDP-alpha-D-glucose. Although ADP-alpha-D-glucose is the least favorable donor, the counterpart, ADP, is the most favorable acceptor for the reverse synthesis of NDP-alpha-D-glucose in kcat/Km. GDP and UDP are less preferred, compared to ADP) [Ryu 2011]
Substrates and products in Pyrococcus horikoshii: GDP-alpha-D-glucose + D-glucose <=> alpha,alpha-trehalose + GDP (GDP-alpha-D-glucose is the most favored in terms of reaction specificity, kcat/Km. UDP-alpha-D-glucose and ADP-alpha-D-glucose are employed with less preferences. The enzyme reversely cleaves alpha,alpha-trehalose to transfer the glucosyl moiety to various NDPs, efficiently producing NDP-alpha-D-glucose. Although ADP-alpha-D-glucose is the least favorable donor, the counterpart, ADP, is the most favorable acceptor for the reverse synthesis of NDP-alpha-D-glucose in kcat/Km. GDP and UDP are less preferred, compared to ADP) [Ryu 2011]; UDP-alpha-D-glucose + D-glucose <=> alpha,alpha-trehalose + UDP (GDP-alpha-D-glucose is the most favored in terms of reaction specificity, kcat/Km. UDP-alpha-D-glucose and ADP-alpha-D-glucose are employed with less preferences. The enzyme reversely cleaves alpha,alpha-trehalose to transfer the glucosyl moiety to various NDPs, efficiently producing NDP-alpha-D-glucose. Although ADP-alpha-D-glucose is the least favorable donor, the counterpart, ADP, is the most favorable acceptor for the reverse synthesis of NDP-alpha-D-glucose in kcat/Km. GDP and UDP are less preferred, compared to ADP) [Ryu 2011]; UDP-alpha-D-glucose + D-galactose -> alpha-D-Glc-(1->1)-alpha-D-Glc + UDP [Kim 2007]; UDP-alpha-D-glucose + D-glucose -> alpha,alpha-trehalose + UDP [Kim 2007]
KM in Pyrococcus horikoshii: 2.08 mM for GDP-alpha-D-glucose (pH 6.0, 60°C) [Ryu 2011]; 2.46 mM for UDP-alpha-D-glucose (pH 6.0, 60°C) [Ryu 2011]; 3.2 mM for ADP-alpha-D-glucose (pH 6.0, 60°C) [Ryu 2011]; 14.19 mM for ADP (pH 6.0, 60°C) [Ryu 2011]; 23.77 mM for GDP (pH 6.0, 60°C) [Ryu 2011]; 25.24 mM for alpha,alpha-trehalose (pH 6.0, 60°C) [Ryu 2011]; 29.54 mM for UDP (pH 6.0, 60°C) [Ryu 2011]; 4.6 mM for D-glucose (pH 7.0, 37°C) [Kim 2007]; 12.7 mM for D-galactose (pH 7.0, 37°C) [Kim 2007]
kcat in Pyrococcus horikoshii: 0.44 s-1 for ADP-alpha-D-glucose (pH 6.0, 60°C) [Ryu 2011]; 0.53 s-1 for UDP-alpha-D-glucose (pH 6.0, 60°C) [Ryu 2011]; 0.54 s-1 for GDP-alpha-D-glucose (pH 6.0, 60°C) [Ryu 2011]; 1.2 s-1 for alpha,alpha-trehalose (pH 6.0, 60°C) [Ryu 2011]; 1.5 s-1 for UDP (pH 6.0, 60°C) [Ryu 2011]; 1.7 s-1 for ADP (pH 6.0, 60°C) [Ryu 2011]; 1.7 s-1 for GDP (pH 6.0, 60°C) [Ryu 2011]
kcat/KM in Pyrococcus horikoshii: 0.05 mM-1 s-1 for UDP (pH 6.0, 60°C) [Ryu 2011]; 0.05 mM-1 s-1 for alpha,alpha-trehalose (pH 6.0, 60°C) [Ryu 2011]; 0.07 mM-1 s-1 for GDP (pH 6.0, 60°C) [Ryu 2011]; 0.12 mM-1 s-1 for ADP (pH 6.0, 60°C) [Ryu 2011]; 0.14 mM-1 s-1 for ADP-alpha-D-glucose (pH 6.0, 60°C) [Ryu 2011]; 0.22 mM-1 s-1 for UDP-alpha-D-glucose (pH 6.0, 60°C) [Ryu 2011]; 0.26 mM-1 s-1 for GDP-alpha-D-glucose (pH 6.0, 60°C) [Ryu 2011]
Function in Pyrococcus horikoshii: the acceptor binding site of TreT shows a wide and commodious groove and lacks the long flexible loop that plays a gating role in ligand binding in trehalose phosphate synthase, TPS, active site, and donor and acceptor binding pocket structure, overview. A wide space at the fissure between two domains and the relative shift of the N-domain in one of the crystal forms suggest that an interactive conformational change between two domains would occur, allowing a more compact architecture for catalysis [Woo 2010]
Variants in Pyrococcus horikoshii: D134E (the mutant shows 10% reduced activity in the forward reaction, and 50% reduced activity in the reverse reaction) [Woo 2010]; D134R (inactive mutant) [Woo 2010]; D274R/D275A (inactive mutant) [Woo 2010]; E326A (inactive mutant) [Woo 2010]; F85R (the mutant shows 95% reduced activity in the forward reaction, and no activity in the reverse reaction) [Woo 2010]; F85Y (the mutant shows 10% reduced activity in the forward reaction, and 40% reduced activity in the reverse reaction) [Woo 2010]; H155D (inactive in the forward reaction, 80% reduced activity in the reverse reaction compared to wild-type) [Woo 2010]; H92A (the mutant shows wild-type activity in the forward reaction, and 90% reduced activity in the reverse reaction) [Woo 2010]; K209R (the mutant shows wild-type activity) [Woo 2010]; Q96A (the mutant shows 10% reduced activity in the forward reaction, and 90% reduced activity in the reverse reaction) [Woo 2010]; R239A (inactive in the reverse reaction, 10% reduced activity in the forward reaction compared to wild-type) [Woo 2010]; T49H (the mutant shows 90% reduced activity in the forward reaction, and 98% reduced activity in the reverse reaction) [Woo 2010]; T49R (inactive mutant) [Woo 2010]; V309L (the mutant shows wild-type activity in the forward reaction, and 25% reduced activity in the reverse reaction) [Woo 2010]
Subunits in Pyrococcus horikoshii: x * 48197, calculated, x * 49871, MALDI-TOF mass spectrometry of recombinant His-tagged protein [Ryu 2005]
Molecular weight in Pyrococcus horikoshii: 48197 Da (x * 48197, calculated, x * 49871, MALDI-TOF mass spectrometry of recombinant His-tagged protein) [Ryu 2005]; 49871 Da (x * 48197, calculated, x * 49871, MALDI-TOF mass spectrometry of recombinant His-tagged protein) [Ryu 2005]
pH optimum in Pyrococcus horikoshii: 5.5 [Ryu 2005]; 6 (assay at) [Woo 2010]; 7 (assay at) [Kim 2007]
Temperature optimum in Pyrococcus horikoshii: 37 °C (assay at) [Woo 2010, Kim 2007]
pH stability in Pyrococcus horikoshii: 5-8 (highly stable within this range) [Ryu 2005]
Thermal stability in Pyrococcus horikoshii: 55 °C (1 h, 25% residual activity) [Ryu 2005]
Crystal structure in Pyrococcus horikoshii: purified enzyme free or as TreT-UDP binary complex, 10 mg/ml native enzyme from PEG 3350 25%, 0.2 M MgCl2, and 0.1 M sodium HEPES, 18°C, the selenomethionine-substituted protein crystal grow from 21% methoxy PEG 2000, 0.18 M ammonium sulfate, and 0.1 M sodium acetate, pH 4.6, for the UDP-glucose complex crystal, 5 mM UDPG is added to 10 mg/ml E326A protein for 1 h prior to setup of the crystallization using the same conditions as for the native crystal, X-ray diffraction structure determination and analysis at 2.3-3.0 A resolution, single-wavelength anomalous dispersion phasing [Woo 2010]
Cloning in Pyrococcus horikoshii: expression in Escherichia coli with His6-tag [Ryu 2005]; gene treT, DNA and amino acid sequence determination and analysis, sequence comparison [Woo 2010]
Application in Pyrococcus horikoshii: synthesis (trehalose synthase from Pyrococcus horikoshii can be applied to the sugar nucleotide cycling process for the synthesis of functional alpha-galactosyl oligosaccharides, alpha-galactose epitopes and globotriose, using the effective regeneration of UDP-galactose) [Ryu 2013]; synthesis (the enzyme may be useful for the regeneration of NDP-alpha-D-glucose from NDP, especially for ADP-alpha-D-glucose from ADP, with trehalose as a glucose resource) [Ryu 2011]; synthesis (synthesis of the trehalase analogue alpha-D-Glc-(1->1)-alpha-D-Glc, that might be effective at inhibiting intestinal brush-order disaccharidases) [Kim 2007]
Names used in Pyrococcus horikoshii: trehalose glycosyltransferring synthase [Woo 2010]; Trehalose synthase [Woo 2010]; TreT [Woo 2010, Ryu 2011]; PH1035 [Kim 2007]

Protein in Thermotoga maritima: studied in [Ryu 2010]
Substrates and products in Thermotoga maritima: ADP-alpha-D-glucose + D-glucose <=> alpha,alpha-trehalose + ADP [Ryu 2010]; alpha,alpha-trehalose + ADP <=> ADP-alpha-D-glucose + D-glucose (both soluble and glutathione-S-transferase-fusion enzymes have the greatest preference for ADP as the acceptor substrate in the synthesis of NDP-Glc, and they also employ GDP, UDP, and CDP as less favorable substrates, approximately in this order) [Ryu 2010]; alpha,alpha-trehalose + CDP <=> CDP-alpha-D-glucose + D-glucose (both soluble and glutathione-S-transferase-fusion enzymes have the greatest preference for ADP as the acceptor substrate in the synthesis of NDP-Glc, and they also employ GDP, UDP, and CDP as less favorable substrates, approximately in this order) [Ryu 2010]; alpha,alpha-trehalose + GDP -> GDP-alpha-D-glucose + D-glucose (both soluble and glutathione-S-transferase-fusion enzymes have the greatest preference for ADP as the acceptor substrate in the synthesis of NDP-Glc, and they also employ GDP, UDP, and CDP as less favorable substrates, approximately in this order) [Ryu 2010]; alpha,alpha-trehalose + UDP -> UDP-alpha-D-glucose + D-glucose (both soluble and glutathione-S-transferase-fusion enzymes have the greatest preference for ADP as the acceptor substrate in the synthesis of NDP-Glc, and they also employ GDP, UDP, and CDP as less favorable substrates, approximately in this order) [Ryu 2010]; CDP-alpha-D-glucose + D-glucose <=> alpha,alpha-trehalose + CDP [Ryu 2010]; GDP-alpha-D-glucose + D-glucose <=> alpha,alpha-trehalose + GDP [Ryu 2010]; the enzyme does not utilize galactose as an acceptor [Ryu 2010]; UDP-alpha-D-glucose + D-fructose <=> ? (the enzyme employs a glucose acceptor with the highest preference and other monosaccharides (D-fructose, D-mannose) with less affinities acceptors. The trehalose analogue containing mannose is produced with approximately 70% of trehalose production and a two-fold greater amount than the analogue containing a fructose for the 12-24 h reaction) [Ryu 2010]; UDP-alpha-D-glucose + D-glucose <=> alpha,alpha-trehalose + UDP (the purified soluble enzyme, as well as the glutathione-S-transferase-fusion enzyme, show the catalytic specificity for synthesizing trehalose from UDP-alpha-D-glucose as the donor and glucose as the acceptor. The enzyme employs a glucose acceptor with the highest preference and other monosaccharides (D-fructose, D-mannose) with less affinities acceptors. Both soluble and glutathione-S-transferase-fusion enzymes have the greatest preference for ADP as the acceptor substrate in the synthesis of NDP-Glc, and they also employ GDP, UDP, and CDP as less favorable substrates, approximately in this order) [Ryu 2010]
Substrates and products in Thermotoga maritima: UDP-alpha-D-glucose + D-mannose <=> ? (the enzyme employs a glucose acceptor with the highest preference and other monosaccharides (D-fructose, D-mannose) with less affinities acceptors. The trehalose analogue containing mannose is produced with approximately 70% of trehalose production and a two-fold greater amount than the analogue containing a fructose for the 12-24 h reaction) [Ryu 2010]
Metals and ions in Thermotoga maritima: Mn2+ (5 mM, 1.2fold activation) [Ryu 2010]
Inhibitors (-) in Thermotoga maritima: Ca2+ (5 mM, 35% loss of activity) [Ryu 2010]; dimethylformamide (5 mM, 79% loss of activity) [Ryu 2010]; DMSO (5 mM, 89% loss of activity) [Ryu 2010]; ethanol (5 mM, 47% loss of activity) [Ryu 2010]; methanol (5 mM, 36% loss of activity) [Ryu 2010]; Mn2+ (5 mM, 82% loss of activity) [Ryu 2010]
KM in Thermotoga maritima: 1.7 mM for UDP-alpha-D-glucose (pH 6.0, 60°C) [Ryu 2010]; 1.7 mM for GDP-alpha-D-glucose (pH 6.0, 60°C) [Ryu 2010]; 2.3 mM for ADP-alpha-D-glucose (pH 6.0, 60°C) [Ryu 2010]; 40 mM for ADP (pH 6.0, 60°C) [Ryu 2010]; 54 mM for GDP (pH 6.0, 60°C) [Ryu 2010]; 71 mM for UDP (pH 6.0, 60°C) [Ryu 2010]
kcat in Thermotoga maritima: 7.1 s-1 for UDP (pH 6.0, 60°C) [Ryu 2010]; 9.7 s-1 for GDP (pH 6.0, 60°C) [Ryu 2010]; 11.1 s-1 for ADP (pH 6.0, 60°C) [Ryu 2010]; 20 s-1 for ADP-alpha-D-glucose (pH 6.0, 60°C) [Ryu 2010]; 25 s-1 for UDP-alpha-D-glucose (pH 6.0, 60°C) [Ryu 2010]; 34 s-1 for GDP-alpha-D-glucose (pH 6.0, 60°C) [Ryu 2010]
kcat/KM in Thermotoga maritima: 0.1 mM-1 s-1 for UDP (pH 6.0, 60°C) [Ryu 2010]; 0.2 mM-1 s-1 for GDP (pH 6.0, 60°C) [Ryu 2010]; 0.3 mM-1 s-1 for ADP (pH 6.0, 60°C) [Ryu 2010]; 9 mM-1 s-1 for ADP-alpha-D-glucose (pH 6.0, 60°C) [Ryu 2010]; 15 mM-1 s-1 for UDP-alpha-D-glucose (pH 6.0, 60°C) [Ryu 2010]; 20 mM-1 s-1 for GDP-alpha-D-glucose (pH 6.0, 60°C) [Ryu 2010]
Subunits in Thermotoga maritima: monomer (1 * 47000, SDS-PAGE) [Ryu 2010]
Molecular weight in Thermotoga maritima: 47000 Da (SDS-PAGE) [Ryu 2010]
pH optimum in Thermotoga maritima: 6 [Ryu 2010]
pH range in Thermotoga maritima: 4.5-8 (pH 4.5: about 45% of maximal activity, pH 8.0: about 40% of maximal activity) [Ryu 2010]
Temperature optimum in Thermotoga maritima: 65 °C [Ryu 2010]
Temperature range in Thermotoga maritima: 35-70 °C (35°C: about 40% of maximal activity, 70°C: about 70% of maximal activity) [Ryu 2010]
pH stability in Thermotoga maritima: 5-10 (activity is relatively stable in the wide pH range of 5.0-10.0) [Ryu 2010]
Thermal stability in Thermotoga maritima: 50 °C (2 h, activity of the the glutathione-S-transferase-fusion enzyme is fully maintained) [Ryu 2010]; 60 °C (2 h, 10% decrease of the activity of the the glutathione-S-transferase-fusion enzyme, activity of the soluble enzyme is decreased by 35%) [Ryu 2010]
Cloning in Thermotoga maritima: expressed in Escherichia coli [Ryu 2010]
Application in Thermotoga maritima: synthesis (the enzyme is a useful thermostable enzyme particularly for the production of the trehalose analogue containing a mannose that acts as the inhibitor of intestinal sucrase) [Ryu 2010]
Names used in Thermotoga maritima: TmTreT [Ryu 2010]

Protein in Rubrobacter xylanophilus: treT (Q1ARU5) (strain PRD-1T (DSM 9941)) [Nobre 2008]
Substrates and products in Rubrobacter xylanophilus: ADP-alpha-D-glucose + D-glucose -> ADP + alpha,alpha-1,1-trehalose (100% activity) [Nobre 2008]; GDP-glucose + D-glucose -> alpha,alpha-1,1-trehalose + GDP (48.2% activity compared to ADP-glucose) [Nobre 2008]; UDP-glucose + D-glucose -> alpha,alpha-1,1-trehalose + UDP (32.7% activity compared to ADP-glucose) [Nobre 2008]
Metals and ions in Rubrobacter xylanophilus: Ca2+ (2 mM or 20 mM Ca2+ induces slightly enhanced activity) [Nobre 2008]; Fe3+ (2 mM Fe3+ induces slightly enhanced activity) [Nobre 2008]; Li+ (2 mM or 20 mM Li+ induces slightly enhanced activity) [Nobre 2008]; Mg2+ (Mg2+ is required for activity, 20 mM Mg+ induces slightly enhanced activity) [Nobre 2008]; Mn2+ (2 mM Mn2+ induces slightly enhanced activity) [Nobre 2008]; no enhanced activity in the presence of 20 mM Fe3+ or Mn2+ [Nobre 2008]
Inhibitors (-) in Rubrobacter xylanophilus: Ni2+ (2 mM) [Nobre 2008]; Zn2+ (2 mM) [Nobre 2008]
KM in Rubrobacter xylanophilus: 0.8 mM for ADP-glucose (recombinant enzyme, at 60°C) [Nobre 2008]; 1.3 mM for D-glucose (recombinant enzyme, at 60°C) [Nobre 2008]; 6.8 mM for ADP (recombinant enzyme, at 60°C) [Nobre 2008]; 82 mM for alpha,alpha-1,1-trehalose (recombinant enzyme, at 60°C) [Nobre 2008]
Molecular weight in Rubrobacter xylanophilus: 46700 Da (calculated from amino acid sequence) [Nobre 2008]
pH optimum in Rubrobacter xylanophilus: 8-10 [Nobre 2008]
Temperature optimum in Rubrobacter xylanophilus: 60 °C [Nobre 2008]
Temperature range in Rubrobacter xylanophilus: 20-80 °C [Nobre 2008]
Thermal stability in Rubrobacter xylanophilus: 60-70 °C (the half-lives for inactivation at 60°C and at 70°C are 309 h and 4.1 h, respectively) [Nobre 2008]
Cloning in Rubrobacter xylanophilus: expressed in Escherichia coli BL21(DE3) cells [Nobre 2008]
Purification in Rubrobacter xylanophilus: HisTrap column chromatography, Q-Sepharose fast-flow column chromatography, and Superdex 200 gel filtration [Nobre 2008]
Names used in Rubrobacter xylanophilus: trehalose glycosyltransferring synthase [Nobre 2008]; TreT [Nobre 2008]

Protein in Thermococcus litoralis: induced by trehalose and maltose in growth medium [Qu 2004]
Substrates and products in Thermococcus litoralis: ADP-alpha-D-glucose + D-glucose <=> ADP + alpha,alpha-1,1-trehalose [Qu 2004]; alpha,alpha-1,1-trehalose + ADP <=> ADP-glucose + D-glucose [Qu 2004]; GDP-glucose + D-glucose <=> alpha,alpha-1,1-trehalose + GDP (5% of the efficiency with ADP-glucose) [Qu 2004]; reaction is reversible, formation of trehalose is favored by rate of reaction and equilibrium. No substrate: glucose 1-phosphate, glucose 6-phosphate, fructose, mannose, galactose, xylose, 2-deoxyglucose, glucosamine, alpha-methylglucoside, sorbitol [Qu 2004]; UDP-glucose + D-glucose <=> alpha,alpha-1,1-trehalose + UDP (6% of the efficiency with ADP-glucose) [Qu 2004]
Metals and ions in Thermococcus litoralis: Ca2+ (91% of the activity with Mg2+) [Qu 2004]; Co2+ (72% of the activity with Mg2+) [Qu 2004]; Mg2+ (required) [Qu 2004]; Mn2+ (78% of the activity with Mg2+) [Qu 2004]; Ni2+ (57% of the activity with Mg2+) [Qu 2004]
KM in Thermococcus litoralis: 1.14 mM for ADP-glucose (90°C, pH 6.5) [Qu 2004]; 6.2 mM for D-glucose (90°C, pH 6.5) [Qu 2004]; 11.5 mM for alpha,alpha-1,1-trehalose (90°C, pH 6.5) [Qu 2004]
Subunits in Thermococcus litoralis: dimer (2 * 48146, calculated, 2 * 48000, SDS-PAGE) [Qu 2004]
Molecular weight in Thermococcus litoralis: 48000 Da (2 * 48146, calculated, 2 * 48000, SDS-PAGE) [Qu 2004]; 48146 Da (2 * 48146, calculated, 2 * 48000, SDS-PAGE) [Qu 2004]; 104000 Da (PAGE) [Qu 2004]
pH optimum in Thermococcus litoralis: 6.5 [Qu 2004]
pH range in Thermococcus litoralis: 7.5 (13% residual activity) [Qu 2004]
Temperature optimum in Thermococcus litoralis: 90 °C [Qu 2004]
Temperature range in Thermococcus litoralis: 100 °C (65% residual activity) [Qu 2004]
Cloning in Thermococcus litoralis: expression in Escherichia coli, with His-tag [Qu 2004]
Names used in Thermococcus litoralis: TreT [Qu 2004]

Protein in Thermoproteus tenax: studied in [Kouril 2008]
Substrates and products in Thermoproteus tenax: ADP-alpha-D-glucose + D-glucose <=> ADP + alpha,alpha-1,1-trehalose (10% activity with ADP-glucose compared to UDP-glucose) [Kouril 2008]; no activity with maltose and glucose 1-phosphate [Kouril 2008]; UDP-glucose + D-glucose <=> alpha,alpha-1,1-trehalose + UDP (clear preference for UDP-glucose over ADP-glucose) [Kouril 2008]
Metals and ions in Thermoproteus tenax: Mg2+ (required for activity) [Kouril 2008]
Inhibitors (-) in Thermoproteus tenax: EDTA [Kouril 2008]
KM in Thermoproteus tenax: 0.23 mM for UDP-glucose (in 50 mM HEPES/KOH (pH 7.0), with 20 mM MgCl2, at 70°C) [Kouril 2008]; 3.57 mM for D-glucose (in 50 mM HEPES/KOH (pH 7.0), with 20 mM MgCl2, at 70°C) [Kouril 2008]
Molecular weight in Thermoproteus tenax: 44400 Da (subunit, calculated from amino acid sequence) [Kouril 2008]; 47000 Da (subunit, SDS-PAGE) [Kouril 2008]; 100000 Da (native enzyme, gel filtration) [Kouril 2008]
Cloning in Thermoproteus tenax: expressed in Escherichia coli BL21(DE3) cells [Kouril 2008]
Purification in Thermoproteus tenax: Ni-NTA affinity column chromatography [Kouril 2008]
Names used in Thermoproteus tenax: trehalose glycosyltransferring synthase [Kouril 2008]; TreT [Kouril 2008]

Protein in Thermotoga maritima DSM 3109: studied in [Ryu 2010]
Substrates and products in Thermotoga maritima DSM 3109: ADP-alpha-D-glucose + D-glucose <=> alpha,alpha-trehalose + ADP [Ryu 2010]; alpha,alpha-trehalose + ADP <=> ADP-alpha-D-glucose + D-glucose (both soluble and glutathione-S-transferase-fusion enzymes have the greatest preference for ADP as the acceptor substrate in the synthesis of NDP-Glc, and they also employ GDP, UDP, and CDP as less favorable substrates, approximately in this order) [Ryu 2010]; alpha,alpha-trehalose + GDP -> GDP-alpha-D-glucose + D-glucose (both soluble and glutathione-S-transferase-fusion enzymes have the greatest preference for ADP as the acceptor substrate in the synthesis of NDP-Glc, and they also employ GDP, UDP, and CDP as less favorable substrates, approximately in this order) [Ryu 2010]; the enzyme does not utilize galactose as an acceptor [Ryu 2010]; UDP-alpha-D-glucose + D-mannose <=> ? (the enzyme employs a glucose acceptor with the highest preference and other monosaccharides (D-fructose, D-mannose) with less affinities acceptors. The trehalose analogue containing mannose is produced with approximately 70% of trehalose production and a two-fold greater amount than the analogue containing a fructose for the 12-24 h reaction) [Ryu 2010]

Protein in Thermus antranikianii: studied in [Lin 2020]
pH optimum in Thermus antranikianii: 7 (highest activity and maximum trehalose yield) [Lin 2020]
Temperature optimum in Thermus antranikianii: 30 °C (maximum trehalose yield (76.8%)) [Lin 2020]; 60 °C (highest activity (76.8%)) [Lin 2020]
Cloning in Thermus antranikianii: recombinantly expressed in Escherichia coli BL21(DE3) [Lin 2020]
Names used in Thermus antranikianii: TaTS [Lin 2020]

Protein in Thermoproteus tenax Kra 1 / DSM 2078: studied in [Kouril 2008]
Substrates and products in Thermoproteus tenax Kra 1 / DSM 2078: ADP-alpha-D-glucose + D-glucose <=> ADP + alpha,alpha-1,1-trehalose (10% activity with ADP-glucose compared to UDP-glucose) [Kouril 2008]; no activity with maltose and glucose 1-phosphate [Kouril 2008]; UDP-glucose + D-glucose <=> alpha,alpha-1,1-trehalose + UDP (clear preference for UDP-glucose over ADP-glucose) [Kouril 2008]

Protein in Pyrococcus horikoshii OT-3: treT (O58762) [Kim 2007]
Substrates and products in Pyrococcus horikoshii OT-3: UDP-alpha-D-glucose + D-galactose -> alpha-D-Glc-(1->1)-alpha-D-Glc + UDP [Kim 2007]; UDP-alpha-D-glucose + D-glucose -> alpha,alpha-trehalose + UDP [Kim 2007]

Protein in Corynebacterium glutamicum: studied in [Qu 2014]
Application in Corynebacterium glutamicum: synthesis (maltose, NaCl, K2HPO4 and beef extract are the most significant factors affecting trehalose synthase production in Corynebacterium glutamicum. Trehalose synthase activity increases to 580 U/ml, an approximate 1.76-fold increase over the previous activity (330 U/ml) using an optimized fermentation medium with the main composition maltose (22g/l), beef extract (7.49g/l), NaCl (13.36g/l), K2HPO4(11.33g/l) and peptone (15.00g/l)) [Qu 2014]

References:
[Ryu 2005] Ryu, S.I.; Park, C.S.; Cha, J.; Woo, E.J.; Lee, S.B. A novel trehalose-synthesizing glycosyltransferase from Pyrococcus horikoshii: Molecular cloning and characterization (2005), Biochem. Biophys. Res. Commun., 329, 429-436.
[Qu 2004] Qu, Q.; Lee, S-J.; Boos, W. TreT, a novel trehalose glycosyltransferring synthase of the hyperthermophilic archaeon Thermococcus litoralis (2004), J. Biol. Chem., 279, 47890-47897.
[Kouril 2008] Kouril, T.; Zaparty, M.; Marrero, J.; Brinkmann, H.; Siebers, B. A novel trehalose synthesizing pathway in the hyperthermophilic crenarchaeon Thermoproteus tenax: the unidirectional TreT pathway (2008), Arch. Microbiol., 190, 355-369.
[Nobre 2008] Nobre, A.; Alarico, S.; Fernandes, C.; Empadinhas, N.; da Costa, M.S. A unique combination of genetic systems for the synthesis of trehalose in Rubrobacter xylanophilus: properties of a rare actinobacterial TreT (2008), J. Bacteriol., 190, 7939-7946.
[Ryu 2013] Ryu, S.I.; Woo, J.B.; Lee, S.B. Coupling reactions of trehalose synthase from Pyrococcus horikoshii: Cost-effective synthesis and anti-adhesive activity of beta-galactosyl oligosaccharides using a one-pot three-enzyme system with trehalose (2013), Biores. Technol., 136, 743-746.
[Woo 2010] Woo, E.J.; Ryu, S.I.; Song, H.N.; Jung, T.Y.; Yeon, S.M.; Lee, H.A.; Park, B.C.; Park, K.H.; Lee, S.B. Structural insights on the new mechanism of trehalose synthesis by trehalose synthase TreT from Pyrococcus horikoshii (2010), J. Mol. Biol., 404, 247-259.
[Ryu 2011] Ryu, S.; Kim, J.; Kim, E.; Chung, S.; Lee, S. Catalytic reversibility of Pyrococcus horikoshii trehalose synthase: Efficient synthesis of several nucleoside diphosphate glucoses with enzyme recycling (2011), Process Biochem., 46, 128-134.
[Qu 2014] Qu, M.; Du, J.; Chen, W. Optimization of the medium composition using response surface methodology for production of trehalose synthase from Corynebacterium glutamicum (2014), J. Pure Appl. Microbiol., 8, 231-238.
[Kim 2007] Kim, H.; Chang, Y.; Ryu, S.; Moon, S.; Lee, S. Enzymatic synthesis of a galactose-containing trehalose analogue disaccharide by Pyrococcus horikoshii trehalose-synthesizing glycosyltransferase Inhibitory effects on several disaccharidase activities (2007), J. Mol. Catal. B, 49, 98-103 .
[Ryu 2010] Ryu, S.; Kim, J.; Huong, N.; Woo, E.; Moon, S.; Lee, S. Molecular cloning and characterization of trehalose synthase from Thermotoga maritima DSM3109 Syntheses of trehalose disaccharide analogues and NDP-glucoses (2010), Enzyme Microb. Technol., 47, 249-256 .
[Lin 2020] Lin, Y.F.; Su, P.C.; Chen, P.T. Production and characterization of a recombinant thermophilic trehalose synthase from Thermus antranikianii (2020), J. Biosci. Bioeng., 129, 418-422 .